SynGO synapse annotation of Chmp4bl1
GO-CAM causal activity model. Organism: Rattus norvegicus.
Rationale: Authors address the role of Chmp4 indirectly while investigating the role of Chmp2b. They showed that depletion of Chmp2b by means of a shRNA induced a reduction of the density of postsynaptic spines, an effect that was mimicked by a Chmp2b construct unable to bind endogenous Chmp4b (Chmp2b R19/22/26A) which suggests the involvement of both proteins in the process. In particular, this construct was unable to rescue the reduction in the number of spines induced by the loss of Chmp2b in primary hippocampal cultures, while WT Chmp2b was able to fully rescue the phenotype. 18/11/2017 Pim - The annotation of Chmp4b is indirect, but convincing: 1] Chmp2b and Chmp4b are known elements of the endosomal sorting complex required for transport-III (ESCRT-III) complex. Also shown in Fig.8. 2] Fig.3: Chmp2b colocalizes with Chmp4b in dendites in developing neurons. KD of Chmp2b perturbes dendritic morphology. This effect can be rescued by EO of WT Chmp2b, but not by a mutant Chmp2b unable to bind Chmp4b. This shows functional relevance in dendrites. 3] Fig.4: in mature neurons KD of Chmp2b perturbes spine morphology. This effect can be rescued by EO of WT Chmp2b, but not by a mutant Chmp2b unable to bind Chmp4b. - The Chmp4b protein is not easily found in Uniprot. The human Chmp4b protein sequence was blasted against Uniprot and the best matching sequence (97.3% identical) was "Chromatin-modifying protein 4B-like 1 (Rattus norvegicus)" with accession D4A9Z8. This protein was selected.. Experimental description: M&M: -Pregnant Oncins France souche A (OFA; a substrain of Sprague Dawley) rats (Charles River) were used for primary neuron cultures, and 2-month-old OFA rats of both sexes were used for biochemical analysis of brain tissue. -The pSuper-mCherry vector was described by Belly et al. (2010) and expresses the inserted shRNA together with mCherry. The Chmp2b-specific shRNA (Lee et al., 2007; Belly et al., 2010) and the GFP-specific shRNA [previously shown by Alvarez et al. (2006). - DNAs encoding wild-type (WT) or mutant versions of the RNAi-resistant Chmp2b (Belly et al., 2010) were cloned in the pBI-CMV3 vector (Clontech), yielding pBI-CMV3-Chmp2bWT, pBI-CMV3-Chmp2bR19/22/26A, and pBI-CMV3-Chmp2bL4D/F5D. From Berry et al., 2010: The shRNA targeted the rat CHMP2B sequence at positions 578-596 (5'-GACACTACAAACAATGCAG-3') according to Lee et al. (Lee et al., 2007) and the encoding oligonucleotide was cloned between the HindIII and BglII sites of pSuper-mCherry.
Gene products: Chmp4bl1

Annotated activities:
1. activity of Chmp4bl1 [RNAi, cell-based assay, confocal microscopy: PMID 25698751]
   part of: regulation of postsynapse organization (occurs in glutamatergic synapse (part of hippocampal formation)) [PMID 25698751]